Pathway figure: Asthma pathway
Paper: Synergistic Responses of Tibetan Sheep Rumen Microbiota, Metabolites, and the Host to the Plateau Environment. Yuzhu Sha, et al. Int J Mol Sci. 2023 Oct;24(19). PMC10573510, F6
Candidate Homo sapiens genes, from OCR of the figure and alias matching: CD40, APC, TNF, PGD, MBP, EPO

Caption: Asthma pathway. Note: Red represents upregulated genes and green represents downregulated metabolites.
